guanosine deaminase
KEGG ortholog K28932
Symbol: GSDA
EC: 3.5.4.15

Reactions catalysed:
  Guanosine + H2O <=> Xanthosine + Ammonia (R02145)

Pathways:
  Purine metabolism (map00230)
  Metabolic pathways (map01100)

Functional classification:
  Enzymes > 3. Hydrolases > 3.5  Acting on carbon-nitrogen bonds, other than peptide bonds > 3.5.4  In cyclic amidines > 3.5.4.15  guanosine deaminase

Genes in model organisms:
  Arabidopsis thaliana (thale cress): AT5G28050
  Oryza sativa japonica (Japanese rice): 4334690, 4342824

Cross-references:
  GO: 0047974

References:
  Dahncke K and Witte CP. Plant purine nucleoside catabolism employs a guanosine deaminase required for the generation of xanthosine in Arabidopsis. Plant Cell 25:4101-9 (2013) PMID:24130159
